D-altritol 5-dehydrogenase
EC 1.1.1.407
Class: Oxidoreductases > Acting on the CH-OH group of donors > With NAD+ or NADP+ as acceptor
Systematic name: D-altritol:NAD+ 5-oxidoreductase

Reaction:
- D-altritol + NAD+ = D-tagatose + NADH + H+

Reactions in KEGG:
- D-Altritol + NAD+ <=> D-Tagatose + NADH + H+ (R11638)

Substrates:
- D-altritol; NAD+

Products:
- D-tagatose; NADH; H+

Comment:
- The enzyme, characterized in Agrobacterium fabrum C58, also has low activity with D-mannitol and D-arabinitol. It is part of a D-altritol degradation pathway.

Orthologs:
- D-altritol 5-dehydrogenase (znd, K21616)

History:
- EC 1.1.1.407 created 2017

References:
- Wichelecki DJ et al. ATP-binding Cassette (ABC) Transport System Solute-binding Protein-guided Identification of Novel d-Altritol and Galactitol Catabolic Pathways in Agrobacterium tumefaciens C58. J Biol Chem 290:28963-76 (2015) PMID:26472925
